MNXR149660: R06706

Reaction: tetracenomycin F1 methyl ester = tetracenomycin F1
Not balanced or not checked.

The same reaction in each source database:
- KEGG R06706: Tetracenomycin F1 <=> Tetracenomycin F1 methylester
- ModelSEED rxn04538 (R06706): Tetracenomycin F1 = Tetracenomycin F1 methylester
